Esr2: innate immunity interactions
Curated in InnateDB. Organism: Mus musculus.

Esr2 interacts with Cldn5 (physical association; Cldn5 dna). chromatin immunoprecipitation assay, endothelial cell, brain microvascular endothelial cell, PMID 24846172